# choloylglycine hydrolase
EC 3.5.1.24
Class: Hydrolases > Acting on carbon-nitrogen bonds, other than peptide bonds > In linear amides
Systematic name: glycocholate amidohydrolase
Also called: glycocholase; bile salt hydrolase; choloyltaurine hydrolase; 3alpha,7alpha,12alpha-trihydroxy-5beta-cholan-24-oylglycine amidohydrolase

Reaction
  glycocholate + H2O = cholate + glycine

Reactions in KEGG
  Taurocholate + H2O <=> Cholic acid + Taurine (R02797)
  Glycochenodeoxycholate + H2O <=> Chenodeoxycholate + Glycine (R03975)
  Taurochenodeoxycholate + H2O <=> Chenodeoxycholate + Taurine (R03977)
  Glycodeoxycholate + H2O <=> Deoxycholic acid + Glycine (R04486)
  Taurodeoxycholate + H2O <=> Deoxycholic acid + Taurine (R04487)
  Glycocholate + H2O <=> Cholic acid + Glycine (R05835)

Substrates
  glycocholate; H2O

Products
  cholate; glycine

Pathways
  Primary bile acid biosynthesis (map00120)
  Secondary bile acid biosynthesis (map00121)
  Metabolic pathways (map01100)

Comment
  Also acts on the 3alpha,12alpha-dihydroxy-derivative, and on choloyl-taurine.

Orthologs
  choloylglycine hydrolase (cbh, bsh, K01442)

History
  EC 3.5.1.24 created 1972

References
  Nair PP et al. The enzymatic cleavage of the carbon-nitrogen bond in 3-alpha, 7-alpha, 12-alpha-trihydroxy-5-beta-cholan-24-oylglycine. J Biol Chem 242:7-11 (1967) PMID:6016335
  Stellwag EJ and Hylemon PB. Purification and characterization of bile salt hydrolase from Bacteroides fragilis subsp. fragilis. Biochim Biophys Acta 452:165-76 (1976) PMID:10993
